SHLD2 (family with sequence similarity 35, member A)
Signalling relations curated in SPIKE. Organism: Homo sapiens.

- Upstream: ATM regulates (effect not stated) SHLD2 by phosphorylation [Matsuoka 2007, PMID 17525332]